Genome-scale metabolic model of Staphylococcus epidermidis ATCC 12228 (BioModels MODEL2012220002): sep00680
Organism: Staphylococcus epidermidis ATCC 12228
10 reactions and 15 genes.

1. Acetate kinase (ACKr), EC 2.7.2.1, 2.7.2.15
   Acetate + ATP <-> Acetyl phosphate + ADP  (cytosol)
   Genes: NP_764942.1
   Rhea 11352, 11353; KEGG R00315; MetaNetX MNXR95269, MNXR390

2. Phosphotransacetylase (PTAr), EC 2.3.1.8
   Acetyl-CoA + Phosphate <-> Acetyl phosphate + Coenzyme A  (cytosol)
   Genes: NP_763914.1
   Rhea 19521, 19522; KEGG R00230; MetaNetX MNXR103319, MNXR4502

3. Acetyl-CoA synthetase (ACS), EC 6.2.1.1
   Acetate + ATP + Coenzyme A -> Acetyl-CoA + AMP + Diphosphate  (cytosol)
   Genes: NP_765716.1
   Rhea 23176, 23177; KEGG R00235; MetaNetX MNXR95413, MNXR453

4. Enolase (ENO), EC 4.2.1.11
   D-Glycerate 2-phosphate <-> H2O + Phosphoenolpyruvate  (cytosol)
   Genes: NP_764116.1
   Rhea 10164, 10165; KEGG R00658; MetaNetX MNXR97932, MNXR1898

5. Fructose-bisphosphate aldolase (FBA), EC 4.1.2.13
   D-Fructose 1,6-bisphosphate <-> Dihydroxyacetone phosphate + Glyceraldehyde 3-phosphate  (cytosol)
   Genes: NP_765278.1 or NP_765711.1
   Rhea 14729, 14730; KEGG R01068; MetaNetX MNXR99459, MNXR13125

6. Fructose-bisphosphatase (FBP), EC 3.1.3.11
   D-Fructose 1,6-bisphosphate + H2O -> D-Fructose 6-phosphate + Phosphate  (cytosol)
   Genes: NP_765618.1
   Rhea 11064, 11065; KEGG R00762; MetaNetX MNXR99465, MNXR82809

7. Glycine hydroxymethyltransferase, reversible (GHMT2r), EC 2.1.2.1
   L-Serine + 5,6,7,8-Tetrahydrofolate <-> Glycine + H2O + 5,10-Methylenetetrahydrofolate  (cytosol)
   Genes: NP_765265.1
   Rhea 15481, 15482; KEGG R00945; MetaNetX MNXR100142, MNXR2619

8. Phosphoglycerate mutase (PGM), EC 5.4.2.1, 5.4.2.11, 5.4.2.12
   D-Glycerate 2-phosphate <-> 3-Phospho-D-glycerate  (cytosol)
   Genes: NP_764115.1 or NP_764142.1 or NP_765550.1 or NP_765701.1 or NP_765919.1
   Rhea 15901, 15902; KEGG R01518; MetaNetX MNXR102547, MNXR4195

9. Phosphoglycerate dehydrogenase (PGCD), EC 1.1.1.95
   3-Phospho-D-glycerate + Nicotinamide adenine dinucleotide -> 3-Phosphohydroxypyruvate + H+ + Nicotinamide adenine dinucleotide - reduced  (cytosol)
   Genes: NP_764956.1 or NP_765101.1
   Rhea 12641, 12642; KEGG R01513; MetaNetX MNXR102527, MNXR4184

10. Phosphate acetyltransferase (PTA2), EC 2.3.1.8, 2.3.1.222
   Phosphate + Propanoyl-CoA <-> Propanoyl phosphate + Coenzyme A  (cytosol)
   Genes: NP_763914.1
   Rhea 28046, 28047; KEGG R00921; MetaNetX MNXR102416

Genes: NP_764942.1, NP_765716.1, NP_764116.1, NP_765278.1, NP_765711.1, NP_765618.1, NP_765265.1, NP_764956.1, NP_765101.1, NP_764115.1, NP_764142.1, NP_765550.1, NP_765701.1, NP_765919.1, NP_763914.1